Curated chemical-gene interactions, Comparative Toxicogenomics Database
Organism: Canis lupus familiaris

Interactions in context:
- the compound inhibits the reaction [Capsaicin results in increased activity of TRPV1 protein] (PMID 17392452)

Compound: JYL 1421 (MeSH C466314)
